# C1c-C5a:C6a+*-*+O5a:C1b+N1a-C1b+N1a
KEGG reaction class RC00213 (atom-type changes at the reaction centre, the different atoms and the matched atoms)

## Substrate-product pairs
* L-Lysine / 5-Aminopentanamide
* L-Arginine / 4-Guanidinobutanamide
* L-Tryptophan / (Indol-3-yl)acetamide
* L-Phenylalanine / 2-Phenylacetamide

## Reactions
* L-Lysine + Oxygen <=> 5-Aminopentanamide + CO2 + H2O (R00449)
* L-Arginine + Oxygen <=> 4-Guanidinobutanamide + CO2 + H2O (R00559)
* L-Tryptophan + Oxygen <=> (Indol-3-yl)acetamide + CO2 + H2O (R00679)
* L-Phenylalanine + Oxygen <=> 2-Phenylacetamide + CO2 + H2O (R00690)
* L-Phenylalanine + Oxygen <=> 2-Phenylacetamide + CO2 (R00698)

## Pathways
* Lysine degradation (rn00310)
* Arginine and proline metabolism (rn00330)
* Phenylalanine metabolism (rn00360)
* Tryptophan metabolism (rn00380)
* Metabolic pathways (rn01100)
* Microbial metabolism in diverse environments (rn01120)

## Orthologs
* tryptophan 2-monooxygenase [EC:1.13.12.3] (K00466)
* lysine 2-monooxygenase [EC:1.13.12.2] (K00468)
* catalase-peroxidase [EC:1.11.1.21] (K03782)
* phenylalanine 2-monooxygenase [EC:1.13.12.9] (K21795)
